Organism: Plasmodium falciparum 3D7
Source: Malaria Parasite Metabolic Pathways (MPMP)

Roles in the map and the genes that fill them:
- REX1: PF3D7_0935900 (ring-exported protein 1)
- REX2: PF3D7_0936000 (ring-exported protein 2)
- SBP1: PF3D7_0501300 (skeleton-binding protein 1)

Pathway name: Biogenesis of Maurer’s clefts

Category: Physiology > Protein Export
